# ATP-binding cassette sub-family G member 2 (ABCG2, UniProt Q9UNQ0)

Organism: Homo sapiens

## Function
Xenobiotic transporter that may play an important role in the exclusion of xenobiotics from the brain. May be involved in brain-to-blood efflux. Appears to play a major role in the multidrug resistance phenotype of several cancer cell lines. When overexpressed, the transfected cells become resistant to mitoxantrone, daunorubicin and doxorubicin, display diminished intracellular accumulation of daunorubicin, and manifest an ATP- dependent increase in the efflux of rhodamine 123

## Transport
Paracetamol sulfate [Liver, Cytoplasm] + Water [Liver, Cytoplasm] + Adenosine triphosphate [Liver, Cytoplasm] => Paracetamol sulfate [Extracellular Space] + Phosphate [Liver, Cytoplasm] + Adenosine diphosphate [Liver, Cytoplasm]; enzyme in Liver, Hepatocyte, Cell Membrane
Acetaminophen glucuronide [Liver, Cytoplasm] + Water [Liver, Cytoplasm] + Adenosine triphosphate [Liver, Cytoplasm] => Acetaminophen glucuronide [Extracellular Space] + Phosphate [Liver, Cytoplasm] + Adenosine diphosphate [Liver, Cytoplasm]; enzyme in Liver, Hepatocyte, Cell Membrane